Pathway: dimethylallyl diphosphate biosynthesis
Organism: Escherichia coli O157:H7 (strain EC4115 / EHEC)

Class: Isoprenoid biosynthesis

Sub-pathway: dimethylallyl diphosphate from (2E)-4-hydroxy-3-methylbutenyl diphosphate
Step 1 of 1: 4-hydroxy-3-methylbut-2-enyl diphosphate reductase, gene ispH (ECH74115_0031), UniProt B5YYC1, EC 1.17.7.4
  isopentenyl diphosphate + 2 oxidized [2Fe-2S]-[ferredoxin] + H2O = (2E)-4-hydroxy-3-methylbut-2-enyl diphosphate + 2 reduced [2Fe-2S]-[ferredoxin] + 2 H(+) [RHEA:24488]
  dimethylallyl diphosphate + 2 oxidized [2Fe-2S]-[ferredoxin] + H2O = (2E)-4-hydroxy-3-methylbut-2-enyl diphosphate + 2 reduced [2Fe-2S]-[ferredoxin] + 2 H(+) [RHEA:24825]
  Cofactors: [4Fe-4S] cluster
  Evidence for the pathway: by sequence model

Sub-pathway: dimethylallyl diphosphate from isopentenyl diphosphate
Step 1 of 1: Isopentenyl-diphosphate Delta-isomerase, gene idi (ECH74115_4179), UniProt B5YQ81, EC 5.3.3.2
  isopentenyl diphosphate = dimethylallyl diphosphate [RHEA:23284]
  Cofactors: Mg(2+), Mn(2+)
  Location: Cytoplasm
  Function: Catalyzes the 1,3-allylic rearrangement of the homoallylic substrate isopentenyl (IPP) to its highly electrophilic allylic isomer, dimethylallyl diphosphate (DMAPP).
  Evidence for the pathway: by sequence model
